A biosynthetic gene cluster
Organism:  Novosphingobium  sp. ERW19 (NCBI taxon 2726186)
Biosynthetic class: ribosomal, RiPP (RiPP type Lasso peptide; peptidases NovB1; precursor peptide NovA1, core GPPGDRIEFGVLAQLPGLDRD; other crosslink between residues 1 and 8 (isopeptide bond with threaded tail))
Locus: JABAIC010000001.1, positions 16712-29273. Evidence linking the locus to the compound: Heterologous expression [doi:10.1016/j.jclepro.2022.135136]
Annotation: completeness complete, quality high, entry retired (Missing compound name).

Annotated genes
- NovA1 (NLR37533.1): Precursor peptide
- NovB1 (NLR37534.1): lasso peptide biosynthesis B2 protein
- NovC1 (NLR37535.1): lasso peptide cyclase
- Atxe2: Atxe2 family lasso peptide isopeptidase

References: doi:10.1016/j.jclepro.2022.135136

This cluster makes  (MIBiG BGC0003129).

